Methylglyoxal degradation in Haemophilus influenzae (strain ATCC 51907 / DSM 11121 / KW20 / Rd)

Class: Secondary metabolite metabolism

Sub-pathway: (R)-lactate from methylglyoxal
Step 1 of 2: Lactoylglutathione lyase, gene gloA (HI_0323), UniProt P44638, EC 4.4.1.5
  (R)-S-lactoylglutathione = methylglyoxal + glutathione [RHEA:19069]
  Cofactors: Ni(2+)
Step 2 of 2: Hydroxyacylglutathione hydrolase, gene gloB (HI_1274), UniProt P71374, EC 3.1.2.6
  an S-(2-hydroxyacyl)glutathione + H2O = a 2-hydroxy carboxylate + glutathione + H(+) [RHEA:21864]
  Cofactors: Zn(2+)
  Function: Thiolesterase that catalyzes the hydrolysis of S-D-lactoyl-glutathione to form glutathione and D-lactic acid.
  Evidence for the pathway: by sequence model
Step 2 of 2: Hydroxyacylglutathione hydrolase GloC, gene gloC (HI_1663), UniProt Q57544, EC 3.1.2.6
  an S-(2-hydroxyacyl)glutathione + H2O = a 2-hydroxy carboxylate + glutathione + H(+) [RHEA:21864]
  (R)-S-lactoylglutathione + H2O = (R)-lactate + glutathione + H(+) [RHEA:25245]
  Cofactors: Zn(2+)
  Evidence for the pathway: by similarity
